Curated chemical-gene interactions, Comparative Toxicogenomics Database
Organism: Rattus norvegicus

Effects on cell and tissue processes:
- [Sodium Fluoride affects metabolic process] which results in increased abundance of the compound, in Serum (PMID 34089294)

Compound: 1-oleoyl lysophosphatidylcholine (MeSH C082823)
